CYB5A (cytochrome b5 type A (microsomal))
Signalling relations curated in SPIKE. Organism: Homo sapiens.

Interacts with: TRAF6 (Y2H) [PMID 17145710, 17353931]; CYCS (IP) [PMID 16713569]; CYP1A1 (IP) [PMID 16189514]